fabp7a (ZFIN:ZDB-GENE-000627-1)
Organism: Danio rerio
Type: Gene Ontology causal activity model

Annotated activities:
- fabp7a has fatty acid binding [PMID 15183304]